1,1,4-tris(acetyloxy)-2-nonene
Mus musculus, Comparative Toxicogenomics Database, MeSH C449673

Interactions in context:
- [GSTA4 gene mutant form results in increased susceptibility to 1,1,4-tris(acetyloxy)-2-nonene] which results in increased cleavage of and results in increased activity of CASP3 protein (PMID 24353929)
- [GSTA4 gene mutant form results in increased susceptibility to 1,1,4-tris(acetyloxy)-2-nonene] which results in increased activity of CASP8 protein (PMID 24353929)
- [GSTA4 gene mutant form results in increased susceptibility to 1,1,4-tris(acetyloxy)-2-nonene] which results in increased activity of CASP9 protein (PMID 24353929)
- 4-(4-fluorophenyl)-2-(4-hydroxyphenyl)-5-(4-pyridyl)imidazole inhibits the reaction [GSTA4 gene mutant form results in increased susceptibility to 1,1,4-tris(acetyloxy)-2-nonene] (PMID 24353929)
- GSTA4 gene mutant form results in increased susceptibility to 1,1,4-tris(acetyloxy)-2-nonene (PMID 24353929)
- pyrazolanthrone inhibits the reaction [GSTA4 gene mutant form results in increased susceptibility to 1,1,4-tris(acetyloxy)-2-nonene] (PMID 24353929)
- U 0126 inhibits the reaction [GSTA4 gene mutant form results in increased susceptibility to 1,1,4-tris(acetyloxy)-2-nonene] (PMID 24353929)

Effects on cell and tissue processes:
- [GSTA4 gene mutant form results in increased susceptibility to 1,1,4-tris(acetyloxy)-2-nonene] which results in increased cellular response to DNA damage stimulus, in Embryonic Structures, Fibroblasts, Cells, Cultured (PMID 24353929)
